MNXR154748: Metabolism (Formation/Degradation) of ArgValCys

Reaction: L-valine (MNXM199) + L-cysteine (MNXM738068) + L-arginine (MNXM739527) = Arginyl-Valyl-Cysteine (MNXM744636) + 2 H2O (WATER)
Mass and charge balanced.

The same reaction in each source database:
- BiGG ARGVALCYSr (Metabolism (Formation/Degradation) of ArgValCys): L-Arginine + L-Cysteine + L-Valine = 2 H2O H2O + Arginyl-Valyl-Cysteine
- VMH ARGVALCYSr: 2 Water + Arginyl-Valyl-Cysteine => L-cysteine + L-arginine + L-valine
